Relations of Homo sapiens SOAT1 in Comparative Toxicogenomics Database, through Pathway Commons
Gene-to-gene relations here were derived automatically, often by joining two papers through a shared chemical. They need not mean that one gene acts on the other.

SOAT1 has its expression controlled by NOG [PMID 27188386].
SOAT1 is affected by 2,3,7,8-tetrachlorodibenzodioxine [PMID 19770486, 21998131]; 8-Br-cAMP [PMID 22079614]; Arsenic [PMID 32525701]; FR900359 [PMID 37730182]; Lactic Acid [PMID 30851411]; N(alpha)-methyl-L-tryptophan [PMID 31054353]; N-Acetyl-S-(1,2-dichlorovinyl)-cysteine [PMID 16844155]; acrolein [PMID 32699268]; aflatoxin B1 [PMID 20106945]; all-trans-retinoic acid [PMID 33167477]; alpha-pinene [PMID 32699268]; benzo[a]pyrene [PMID 27901495]; cadmium atom [PMID 35301059]; cisplatin [PMID 27594783]; copper(II) sulfate [PMID 19549813]; cyclosporin A [PMID 19770486, 25562108, 27989131]; dicrotophos [PMID 28302478]; dioxygen [PMID 24236059]; dorsomorphin [PMID 27188386]; entinostat [PMID 26272509, 27188386]; isotretinoin [PMID 20436886]; ivermectin [PMID 32959892]; methylmercury chloride [PMID 28001369]; nickel atom [PMID 23195993]; ozone [PMID 32699268].
SOAT1 is affected by paracetamol [PMID 22230336]; paraquat [PMID 35641671]; phenylmercury acetate [PMID 26272509, 27188386]; quercetin [PMID 21632981]; tert-butyl hydroperoxide [PMID 15336504]; valproic acid [PMID 23179753, 25979313, 26272509, 27188386, 28001369, 29154799]; volatile organic compound [PMID 32699268]; vorinostat [PMID 27188386].